Ligand: AZD5423
Type: synthetic organic

Targets:
- Glucocorticoid receptor [NR3C1] (antagonist; pIC50 10.3; human; PMID 28937774)
- receptor interacting serine/threonine kinase 3 [RIPK3] (inhibitor, inhibition; human; PMID 36166972)